Glrx (MGI:MGI:2135625)
GO-CAM causal activity model. Organism: Mus musculus.

Annotated activities:
- Glrx has protein-disulfide reductase (glutathione) activity [PMID 10647820]
Other statements:
- Glrx (located in cytoplasm) [PMID 11213470]
- Glrx (located in mitochondrion) [PMID 18614015]
- Glrx (located in nucleus) [PMID 11213470]